Pyroptotic macrophages promote proliferation and chemotherapy resistance of peripheral T‐cell lymphoma via TLR4 signaling pathway
Pyroptotic macrophages promote proliferation and chemotherapy resistance of peripheral T‐cell lymphoma via TLR4 signaling pathway. Han Zhang, et al. Cancer Sci. 2024 Jul;115(7). PMC11247557, F9

Schematic of the signaling pathways in which tumor cells and macrophages interact in the PTCL microenvironment

Text mining of the figure suggests these Homo sapiens genes: TRAF1, BIRC3, CFLAR, XIAP, BCL2, TLR4, NLRP3, GSDMD
